PtdOH biosynthesis and metabolism
Phospholipase D Signaling Pathways and Phosphatidic Acid as Therapeutic Targets in Cancer. Ronald C. Bruntz, et al. Pharmacol Rev. 2014 Oct;66(4):1033-1079. PMC4180337, F6

PtdOH biosynthesis and metabolism. PtdOH is an intermediate in de novo triacylglycerol (TAG) biosynthetic pathway (i.e., the Kennedy pathway). It starts with glycerol-3-phosphate produced in the cell either via glycerol phosphorylation by glycerol kinase (GK) or from glucose via dihydroxyacetone phosphate and glycerol-3-phosphate dehydrogenase (G3P dehydrogenase). Glycerol-3-phosphate is sequentially acylated first at the sn-1 position by the enzyme glycerol-3-phosphate acyltransferase (GPAT; there are four known isoforms) using Acyl-CoA as a fatty acid donor to form LPA. This reaction is reversible and is catalyzed by PLA. LPA can be dephosphorylated to monoacylglycerol via lipid phosphate phosphatase (LPP), or as part of the Kennedy pathway, is further acylated at the sn-2 position again using Acyl-CoA as the fatty acid donor and carried out by 1-acylglycerol-3-phosphate acyltransferase, also known as lysophosphatidic acid acyltransferase (LPAAT) to generate PtdOH. This reaction is also reversible and catalyzed by LPA. PtdOH and DAG are “partners” in a synthetic route involving LPP also known as lipin or phosphatidic acid phosphatase, to generate DAG, which could be converted into PtdOH by diacylglycerol kinase (DGK; 10 known isoforms). Alternatively, DAG can be synthesized via acylation of monoacylglycerol by monoacylglycerol acyltransferase (MGAT) (also a reversible reaction). The final step is DAG esterification by diacylglycerol acyltransferase (DGAT; two known isoforms) to triacylglycerol. The reverse reaction is carried out by adipose triacylglycerol lipase (ATGL). PtdOH is also a product of PC hydrolysis catalyzed by PLD (two known isoforms). The remodeling pathway (Lands’ cycle) depends on the coordinated actions of PLA2 and lysophospholipid acyltransferases (LPLATs). Thus, PC can be hydrolyzed by PLA2 to form LPC, which can feed back into LPA via autotaxin (ATX)–carried out hydrolysis. Conversely, LPC can be reacylated back into PC with different fatty acyl substituents, supplied by Acyl-CoA and the action of lysophosphatidylcholine acyltransferase (LPCAT).
